MNXR158194: Transport of HisGlnAla, Extracellular

Reaction: PMF [side 1] + Histidyl-Glutaminyl-Alanine [side 1] = PMF [side 2] + Histidyl-Glutaminyl-Alanine [side 2]
Mass and charge balanced. Transport between compartments.
Compounds:
- PMF (MNXM01; mnx:PMF), H, charge 1, SMILES [H+]
- Histidyl-Glutaminyl-Alanine (MNXM744738; biggM:hisglnala), C14H22N6O5, charge 0, SMILES C[C@@H](NC(=O)[C@H](CCC(N)=O)NC(=O)[C@H](N)CC1=CNC=N1)C(=O)O

The same reaction in each source database:
- BiGG HISGLNALAt (Transport of HisGlnAla, Extracellular): H+ [cytosol] + Histidyl-Glutaminyl-Alanine [cytosol] = H+ [extracellular] + Histidyl-Glutaminyl-Alanine [extracellular]
- VMH HISGLNALAt: h [extracellular] + Histidyl-Glutaminyl-Alanine [extracellular] => h [cytosol] + Histidyl-Glutaminyl-Alanine [cytosol]
